Automatic matches of the figure's words to Homo sapiens gene names (unchecked): TNF, MYD88, TRADD

Caption: Cytokine signaling and activation of TNFR and TLR is propagated through adaptor molecules such as TRADD, TRAFF, IRAK and MyD88 leading to phosphorylation and activation of the IKK kinase complex. The IKK complex phosphorylates the NFκB Inhibitory protein IκB which promotes polyubiquitination and proteasomal degradation. NFκB will subsequently translocate to the nucleus and bind its DNA response elements known as κB sites, thus leading to mRNA expression of target genes. Anti-Inflammatory therapeutic interventions in SCD that inhibit the phosphorylation of IκB have proven efficacious at inhibiting NFκB activation. (TRAFF, TNF receptor-associated factor 1; TRADD, Tumor necrosis factor receptor type 1-associated DEATH domain protein; IRAK, Interleukin-1 receptor-associated kinase 1; MyD88, Myeloid differentiation primary response protein).
Paper: Inflammatory targets of therapy in sickle cell disease. Amma Owusu-Ansah, et al. Transl Res. ;167(1):281-297. PMC4684475, Figure 2
Pathway figure: Inflammatory targets of therapy in sickle cell disease
